Possible Homo sapiens genes, matched automatically to the figure's text: LHB, AFP, TSC1, TSC2, YY1, ACLY, ULK1, CXCR4, MYC, SLC2A1, NDUFA13

Caption: The Interaction between mTOR pathway and HCC. HBx activates the PI3K/AKT/mTOR signaling pathway by increasing the expression of AFP and activating IKKβ, which encourages malignant transformation. Besides, the accumulation of mutant L-HBsAg and excessive L-HBsAg could also activate the mTOR signaling pathway. Then the activated mTOR promotes carcinogenic-related life activities, such as aerobic glycolysis, angiogenesis, lipogenesis, migration, inflammation, and cell cycle
Paper: mTOR Signaling: Roles in Hepatitis B Virus Infection and Hepatocellular Carcinoma. Ling Mei, et al. Int J Biol Sci. 2024;20(11). PMC11379076, F3
Pathway figure: Interaction between mTOR pathway and HCC
